# Adenophostin A
KEGG compound C13727

Properties
- Formula: C16H26N5O18P3
- Exact mass: 669.0486
- Mol weight: 669.3216

Comment
- Adenophostin B

Cross-references
- CAS: 149091-92-9
- PubChem: 586316
- ChEBI: 34524
- KNApSAcK: C00016901
- NIKKAJI: J569.664J
